2,6-diaminopyridine-3,5-bis(thiocyanate)
Homo sapiens, Comparative Toxicogenomics Database, MeSH C570894

2,6-diaminopyridine-3,5-bis(thiocyanate) results in increased stability of protein:
- MARCHF6 (PMID 30545937)

Interactions in context:
- 2,6-diaminopyridine-3,5-bis(thiocyanate) inhibits the reaction [tetrachlorobenzoquinone results in increased secretion of CASP1 protein modified form] (PMID 26901245)
- 2,6-diaminopyridine-3,5-bis(thiocyanate) inhibits the reaction [tetrachlorobenzoquinone results in increased secretion of IL1B protein modified form] (PMID 26901245)
- 2,6-diaminopyridine-3,5-bis(thiocyanate) inhibits the reaction [tetrachlorobenzoquinone results in decreased ubiquitination of NLRP3 protein modified form] (PMID 26901245)
